trichloromethyl free radical
organism not stated, Comparative Toxicogenomics Database, MeSH C025280

Interactions in context:
- [CYP2E1 protein results in increased metabolism of Carbon Tetrachloride] which results in increased abundance of trichloromethyl free radical (PMID 19336974)
